microRNA: hsa-miR-619-5p
Species: Mus musculus
Database: miRTarBase
Content: experimentally tested microRNA to target interactions; genes are those of the organism named

Weak evidence from HITS-CLIP聽, PMID 24038734 (1):
Fam120c
